Curated chemical-gene interactions, Comparative Toxicogenomics Database
Organism: Rattus norvegicus

Interactions in context:
- HOMER1 protein alternative form inhibits the reaction [the compound promotes the reaction [RYR2 protein results in increased secretion of Calcium]] (PMID 12887973)

Effects on cell and tissue processes:
- the compound results in increased cADPR-sensitive calcium-release channel activity, in Hippocampus (PMID 29170096)
- [the compound results in increased cADPR-sensitive calcium-release channel activity] which results in increased regulation of cytosolic calcium ion concentration, in Hippocampus (PMID 29170096)
- Lead inhibits the reaction [the compound results in increased cADPR-sensitive calcium-release channel activity], in Hippocampus (PMID 29170096)
- Lead inhibits the reaction [[the compound results in increased cADPR-sensitive calcium-release channel activity] which results in increased regulation of cytosolic calcium ion concentration], in Hippocampus (PMID 29170096)

Compound: Cyclic ADP-Ribose (MeSH D036563)
